EC 1.1.1.53: 3alpha(or 20beta)-hydroxysteroid dehydrogenase (BRENDA) (part 1 of 2)
Synonyms: (R)-20-hydroxysteroid dehydrogenase, 20-hydroxysteroid dehydrogenase, 20beta-HSD, 20beta-HSD type 2, 20beta-HSDH, 20beta-hydroxysteroid dehydrogenase, 20beta-hydroxysteroid dehydrogenase type 2, 20HSD, 3-alpha hydroxysteroid dehydrogenase type 3, 3alpha,20beta-hydroxysteroid:NAD+-oxidoreductase, 3alpha-HSD/CR, 3alpha-HSD3, 3alpha-hydroxysteroid dehydrogenase/carbonyl reductase, carbonyl reductase-like 20beta-HSD, carbonyl reductase-like 20beta-hydroxysteroid dehydrogenase, carbonyl reductase/20beta-hydroxysteroid dehydrogenase A, carbonyl reductase/20beta-hydroxysteroid dehydrogenase B, cortisone reductase, CR/20beta-HSD, CR/20beta-HSD A, CR/20beta-HSD B, dehydrogenase, 20beta-hydroxy steroid, delta4-3-ketosteroid hydrogenase, desE, NADH-20beta-hydroxysteroid dehydrogenase, retinol dehydrogenase 2, RoDH2, SDR12C55
KEGG pathways: Folate biosynthesis; Steroid hormone biosynthesis
MetaCyc pathways: backdoor pathway of androgen biosynthesis

Tyrakowska, B.; Verhaert, R.M.D.; Hilhorst, R.; Veeger, C. Enzyme kinetics in reversed micelles. 3. Behaviour of 20beta-hydroxysteroid dehydrogenase (1990), Eur. J. Biochem., 187, 81-88.
Organisms: Streptomyces exfoliatus
Substrates and products: progesterone + NAD(P)H -> 20beta-hydroxy-pregn-4-ene-3-one + NAD(P)+
Cofactors: NADH
KM: 0.0011-0.0025 mM for progesterone (in reversed micelles, value depends on type of detergent); 0.0028-0.005 mM for progesterone (in aqueous solution, value increases with increasing ionic strength); 0.0035-0.0057 mM for NADH (in aqueous solution, value increases with increasing ionic strength); 0.004-0.016 mM for NADH (in reversed micelles, value depends on type of detergent)
Localisation: cytosol
Source tissue: commercial preparation
pH optimum: 5.8 (reduction of progesterone in aqueous solution); 6.4 (reduction of progesterone in reversed micelles)
Storage: -20°C, 5 mM phosphate buffer, pH 7.6

Nakajin, S.; Ohno, S.; Shinoda, M. 20beta-Hydroxysteroid dehydrogenase of neonatal pig testis: purification and some properties (1988), J. Biochem., 104, 565-569.
Organisms: Sus scrofa
Natural substrates and products: 17alpha-hydroxyprogesterone + NADPH + H+ -> 17alpha,20beta-dihydroxy-4-pregnene-3-one + NADP+; progesterone + NADPH -> 20beta-hydroxy-pregn-4-ene-3-one + NADP+
Substrates and products: 17alpha-hydroxypregnenolone + NADPH -> 3beta,17alpha,20beta-trihydroxypregn-5-ene + NADP+ (i.e. 3beta,17alpha-dihydroxypregn-5-ene-20-one); 17alpha-hydroxyprogesterone + NADPH + H+ -> 17alpha,20beta-dihydroxy-pregn-4-ene-3-one + NADP+; deoxycorticosterone + NADPH -> 20,21-dihydroxypregn-4-ene-3-one + NADP+ (i.e. 21-hydroxypregn-4-ene-3,20-dione, 21-hydroxyprogesterone); deoxycortisol + NADPH -> ?; pregnenolone + NADPH -> 3beta,20beta-Dihydroxypregn-5-ene + NADP+ (i.e. 3-hydroxypregn-5-en-20-one); progesterone + NAD(P)H -> 20beta-hydroxy-pregn-4-ene-3-one + NAD(P)+
Cofactors: NADPH
Inhibitors (-): Cu2+; cysteine (slight); dithiothreitol (slight); Hg2+
KM: 0.0015 mM for progesterone; 0.004 mM for pregnenolone; 0.0086 mM for deoxycorticosterone
Specific activity: 0.004 µmol/min/mg
Source tissue: testis
Subunits: monomer (1 * 30500, SDS-PAGE with and without 2-mercaptoethanol)
Molecular weight: 30500 Da (gel filtration)
pH optimum: 5.5 (reduction of oxosteroid)
pH range: 4.5-5.5
Temperature optimum: 50 °C
Temperature range: 35-60 °C (50% of maximal activity at 35°C, 10.4% of maximal activity at 60°C)
pH stability: 6-10
Thermal stability: 45 °C (up to); 55 °C (inactivation at)
Storage: -20°C, 50 mM potassium phosphate buffer, pH 7.4

Carrea, G.; Pasta, P. Properties of immobilized subunits of 20beta-hydroxysteroid dehydrogenase (1987), Methods Enzymol., 135, 475-483.
Organisms: Streptomyces exfoliatus
Substrates and products: cortisone + NAD(P)H -> 17alpha,20beta,21-trihydroxy-pregn-4-ene-3,11-dione + NAD(P)+
KM: 0.007 mM for NADH (free enzyme); 0.018 mM for NADH (immobilized enzyme); 0.042-0.048 mM for cortisone (free enzyme); 0.085-0.098 mM for cortisone (immobilized enzyme)
Source tissue: commercial preparation

Vecchio, G.; Pasta, P.; Mazzola, G.; Carrea, G. Multiparameter study of denaturation of 20beta-hydroxysteroid dehydrogenase by urea in the presence of stabilizing agents (1987), Biochim. Biophys. Acta, 914, 122-126.
Organisms: Streptomyces exfoliatus
Source tissue: commercial preparation
Stability: urea: investigation of denaturation process

Carrea, G.; Cremonesi, P. Enzyme-catalyzed steroid transformations in water-organic solvent two-phase systems (1987), Methods Enzymol., 136, 150-157.
Organisms: Streptomyces exfoliatus
Substrates and products: cortisone + NAD(P)H -> 17alpha,20beta,21-trihydroxy-pregn-4-ene-3,11-dione + NAD(P)+ (i.e. 17beta,21-dihydroxy-pregn-4-ene-3,11,20-trione); progesterone + NAD(P)H -> 20beta-hydroxy-pregn-4-ene-3-one + NAD(P)+
KM: 0.007 mM for NADH; 0.042-0.048 mM for cortisone (free enzyme); 0.085-0.098 mM for cortisone (immobilized enzyme)
kcat: 0.333 s-1 for cortisone (NADH); 6.67 s-1 for progesterone (NADH)
Source tissue: commercial preparation

Carrea, G.; Pasta, P.; Vecchio, G. Effect of the lyotropic series of anions on denaturation and renaturation of 20beta-hydroxysteroid dehydrogenase (1984), Biochim. Biophys. Acta, 784, 16-23.
Organisms: Streptomyces exfoliatus
Source tissue: commercial preparation

Strickler, R.C.; Covey, D.F.; Tobias, B. Study of 3alpha, 20beta-hydroxysteroid dehydrogenase with an enzyme-generated affinity alkylator: dual enzyme activity at a single active site (1980), Biochemistry, 19, 4950-4954.
Organisms: Streptomyces exfoliatus
Substrates and products: 17beta-[(1S)-1-hydroxy-2-propynyl]-androst-4-ene-3-one + NAD+ -> 17beta-[1-oxo-2-propynyl]-androst-4-ene-3-one + NADH
Cofactors: NADH
Source tissue: commercial preparation
pH optimum: 9.2 (oxidation of hydroxysteroid)

Sweet, F.; Samant, B.R. Bifunctional enzyme activity at the same active site: study of 3alpha and 20beta activity by affinity alkylation of 3alpha, 20beta-hydroxysteroid dehydrogenase with 17-(bromoacetoxy)steroids (1980), Biochemistry, 19, 978-986.
Organisms: Streptomyces exfoliatus
Substrates and products: 17-hydroxyprogesterone + NADH -> ?; 17alpha-hydroxyprogesterone + NADPH + H+ -> 17alpha,20beta-dihydroxy-pregn-4-ene-3-one + NADP+; 5alpha-pregnane-3,20-dione + NADH -> ?; 6beta-(bromoacetoxy)-progesterone + NADH -> ?; 6beta-[bromoacetoxy]-progesterone + NAD+ <=> ?; cortisone + NAD(P)H -> 17alpha,20beta,21-trihydroxy-pregn-4-ene-3,11-dione + NAD(P)+ (i.e. 17beta,21-dihydroxy-pregn-4-ene-3,11,20-trione); progesterone + NAD(P)H -> 20beta-hydroxy-pregn-4-ene-3-one + NAD(P)+
Inhibitors (-): 17-Acetoxyprogesterone; 17-Bromoacetoxyprogesterone; 5alpha-Dihydrotestosterone bromoacetate
KM: 0.0039 mM for progesterone; 0.0045 mM for 5alpha-pregnane-3,20-dione; 0.0105 mM for 17-hydroxyprogesterone; 0.02 mM for 6beta-[bromoacetoxy]-progesterone; 0.318 mM for cortisone
Source tissue: commercial preparation
pH stability: 9 (in Tris-buffer, best value for stability)

Monder, C. Reduction of steroidal 20-oxo-21-oic acids to steroidal 20-beta-hydroxy-21-oic acids by 20beta-hydroxysteroid dehydrogenase (1978), J. Steroid Biochem., 9, 1229-1231.
Organisms: Streptomyces exfoliatus
Substrates and products: 17-hydroxy-3,11,20-trioxo-4-pregnen-21-oate + NADH -> 17,20-dihydroxy-3,11-dioxo-4-pregnen-21-oate + NAD+; 17-hydroxy-3,20-dioxo-4-pregnen-21-oate + NADH -> 17,20-dihydroxy-4-pregnen-3-one-21-oate + NAD+; 3,20-dioxo-4-pregnen-21-oic acid + NADH -> 20beta-hydroxy-3-oxo-4-pregnen-21-oic acid + NAD+; progesterone + NAD(P)H -> 20beta-hydroxy-pregn-4-ene-3-one + NAD(P)+
Cofactors: NADH (not NADPH); NADPH (not)
KM: 0.0061 mM for progesterone; 0.14 mM for 3,20-Dioxo-4-pregnen-21-oic acid; 0.49 mM for 17-Hydroxy-3,11,20-trioxo-4-pregnen-21-oate; 0.64 mM for 17-Hydroxy-3,20-dioxo-4-pregnen-21-oate
Source tissue: commercial preparation
pH optimum: 5.1 (reduction of oxo-steroids)

Sweet, F.; Patrick, T.B.; Judd, M. Substrate characteristics of progesterone-albumin conjugates with 20beta-hydroxysteroid dehydrogenase (1978), Biochem. Biophys. Res. Commun., 83, 187-194.
Organisms: Streptomyces exfoliatus
Substrates and products: 11alpha-hemisuccinyloxyprogesterone + NADH -> ?; 21-acetoxyprogesterone + NADH -> ?; 21-hemisuccinyloxyprogesterone + NADH -> ?; deoxycorticosterone + NADPH -> 20,21-dihydroxypregn-4-ene-3-one + NADP+; progesterone + NAD(P)H -> 20beta-hydroxy-pregn-4-ene-3-one + NAD(P)+
KM: 0.00395 mM for progesterone; 0.0251 mM for 21-hydroxyprogesterone; 1.43 mM for 21-Hemisuccinyloxyprogesterone; 2.19 mM for 11alpha-Hemisuccinyloxyprogesterone; 2.23 mM for 21-Acetoxyprogesterone
Source tissue: commercial preparation

Edwards, C.A.F.; Orr, J.C. Comparison of the 3alpha-and 20beta-hydroxysteroid dehydrogenase activities of the cortisone reductase of Streptomyces hydrogenans (1978), Biochemistry, 17, 4370-4376.
Organisms: Streptomyces exfoliatus
Substrates and products: 17beta-hydroxyandrostan-2-one + NADH + H+ <=> ?; 3,20-dioxo-4-pregnen-21-oic acid + NADH -> 20beta-hydroxy-3-oxo-4-pregnen-21-oic acid + NAD+; cortisone + NAD(P)H -> 17alpha,20beta,21-trihydroxy-pregn-4-ene-3,11-dione + NAD(P)+; progesterone + NAD(P)H -> 20beta-hydroxy-pregn-4-ene-3-one + NAD(P)+
Cofactors: NADH
Inhibitors (-): 16alpha-Bromoacetoxyprogesterone; 17beta-Bromoacetoxyandrostan-3-one; Cortisone 21-iodoacetate (in absence of NADH, slight)
KM: 0.0028 mM for progesterone; 0.009-0.01 mM for NADH; 0.024 mM for cortisone; 0.14 mM for 3,20-Dioxo-4-pregnen-21-oic acid (17beta-hydroxyandrostan-3-one); 0.46 mM for 17beta-hydroxyandrostan-2-one
Source tissue: commercial preparation
Post-translational modification: no glycoprotein

Szymanski, E.S.; Furfine, C.S. 20beta-Hydroxysteroid oxidoreductase. Kinetics and binding of corticosteroids and corticosteroid-21-aldehydes (1977), J. Biol. Chem., 252, 205-211.
Organisms: Streptomyces exfoliatus
Substrates and products: cortisone + NAD(P)H -> 17alpha,20beta,21-trihydroxy-pregn-4-ene-3,11-dione + NAD(P)+ (i.e. 17beta,21-dihydroxy-pregn-4-ene-3,11,20-trione)
Inhibitors (-): 20beta-Hydroxycortisol; 20beta-hydroxyprogesterone; substrate and product inhibition
KM: 0.029 mM for NADH
Source tissue: commercial preparation

Hubner, H.J.; Sahrholz, F.G. 20beta-hydroxy-steroid-dehydrogenase II. Darstellung und Kristallisation (1960), Biochem. Z., 333, 95-105.
Organisms: Streptomyces exfoliatus
Source tissue: mycelium

Lynn, W.S.; Brown, R.H. The conversion of progesterone to androgens by testes (1958), J. Biol. Chem., 232, 1015-1030.
Organisms: Cavia porcellus
Cofactors: NADPH
Localisation: cytosol

Ohno, S.; Nakajin, S.; Shinoda, M. 20beta-Hydroxysteroid dehydrogenase of neonatal pig testis: 3alpha/beta-hydroxysteroid dehydrogenase activities catalyzed by highly purified enzyme (1991), J. Steroid Biochem. Mol. Biol., 38, 787-794.
Organisms: Sus scrofa
Substrates and products: 17alpha-hydroxyprogesterone + NADPH + H+ -> 17alpha,20beta-dihydroxy-pregn-4-ene-3-one + NADP+; 5alpha-androstan-17beta-ol-3-one + NAD(P)H + H+ -> 5alpha-androstan-3alpha,17beta-diol + NAD(P)+ (i.e. 5alpha-dihydrotestosterone; product: ratio 4:3); 5alpha-androstan-3alpha-ol-17-one + alpha-NAD+ <=> 5alpha-dihydrotestosterone + alpha-NADH + H+; 5alpha-androstan-3alpha-ol-17-one + beta-NAD+ <=> 5alpha-dihydrotestosterone + beta-NADH + H+; 5alpha-androstane-3,17-dione + NADPH -> ?; 5alpha-dihydrotestosterone + alpha-NADH + H+ <=> 5alpha-androstan-3alpha-ol-17-one + alpha-NAD+; 5alpha-dihydrotestosterone + alpha-NADPH + H+ <=> 5alpha-androstan-3alpha-ol-17-one + alpha-NADP+; 5alpha-dihydrotestosterone + beta-NADH + H+ <=> 5alpha-androstan-3alpha-ol-17-one + beta-NAD+; 5alpha-pregnane-3,20-dione + NADPH -> ?
Cofactors: NAD+; NADH; NADP+; NADPH (hydrogen transfer is stereospecific)
Inhibitors (-): Cd2+; Cu2+; Fe2+; Hg2+
KM: 0.00015 mM for progesterone (reduction); 0.00016 mM for 5alpha-pregnane-3,20-dione (reduction); 0.00018 mM for 5alpha-androstan-17beta-ol-3-one (reduction); 0.00032 mM for 5alpha-Androstan-3alpha-ol-17-one (oxidation); 0.00094 mM for 17alpha-hydroxyprogesterone (reduction); 7.2 mM for beta-NADPH; 14.8 mM for beta-NADP+; 88.2 mM for beta-NAD+; 126.1 mM for alpha-NADH; 294.8 mM for beta-NADH; 328 mM for alpha-NADPH
Specific activity: 0.003 µmol/min/mg (purified enzyme, NADPH, progesterone); 0.019 µmol/min/mg (purified enzyme, NADPH, 5beta-androstan-3alpha,17beta-diol oxidation); 0.023 µmol/min/mg (purified enzyme, NADPH, dehydroisoandrosterone); 0.025 µmol/min/mg (purified enzyme, NADPH, 5alpha-androstan-3alpha-ol-17-one oxidation); 0.046 µmol/min/mg (purified enzyme, NADPH, 5alpha-androstan-17beta-ol-3-one); 0.051 µmol/min/mg (purified enzyme, NADPH, 5alpha-pregnane-3,20-dione); 0.052 µmol/min/mg (purified enzyme, NADPH, 5alpha-androstan-3alpha,17beta-diol oxidation); 0.091 µmol/min/mg (purified enzyme, NADPH, 17alpha-methyl-5alpha-androstan-17beta-ol-3-one)
Source tissue: testis
pH optimum: 5 (reduction of 5alpha-androstan-17beta-ol-3-one with beta-NADPH)
pH range: 4.5-9

Ohno, S.; Nakajin, S.; Shinoda, M. 20beta-Hydroxysteroid dehydrogenase of neonatal pig testis: reverse catalytic (oxidation) reaction (1991), Chem. Pharm. Bull., 39, 972-975.
Organisms: Sus scrofa
Substrates and products: 17alpha,20beta-dihydroxypregn-4-ene-3-one + NADP+ -> 17alpha-hydroxypregn-4-en-3,20-dione + NADPH; 20beta-hydroxypregn-4-ene-3-one + NADP+ -> pregn-4-ene-3,20-dione + NADPH; 3beta,17alpha,20alpha-trihydroxypregn-5-ene + NADP+ -> 3beta,17alpha-dihydroxypregn-5-en-20-one + NADPH; 3beta,20alpha-dihydroxypregn-5-ene + NADP+ -> 3beta-hydroxypregn-5-en-20-one + NADPH
Cofactors: beta-3'-NADP+; NAD+ (preferentially beta-NAD+); NADH; NADP+ (preferentially beta-NADP+)
Source tissue: testis

Blomquist, C.H. The molecular weight and substrate specificity of 20beta-hydroxysteroid dehydrogenase from Streptomyces hydrogenans (1973), Arch. Biochem. Biophys., 159, 590-595.
Organisms: Streptomyces exfoliatus
Subunits: tetramer (4 * 27000, SDS-PAGE)
Molecular weight: 27000 Da (4 * 27000, SDS-PAGE); 106000-111000 Da (agarose gel filtration, density gradient centrifugation)
pH optimum: 7.5

Krook, M.; Prozorovski, V.; Atrian, S.; Gonzalez-Duarte, R.; Jörnvall, H. Short-chain dehydrogenases. Proteolysis and chemical modification of prokaryotic 3alpha/20beta-hydroxysteroid, insect alcohol and human 15-hydroxyprostaglandin dehydrogenase (1992), Eur. J. Biochem., 209, 233-239.
Organisms: Streptomyces exfoliatus
Natural substrates and products: 3alpha,20beta-hydroxysteroid androstanes or pregnane derivatives + NAD(P)H -> ? (enzyme belongs to the group of short-chain dehydrogenases)
Substrates and products: cortisone + NAD(P)H -> 17alpha,20beta,21-trihydroxy-pregn-4-ene-3,11-dione + NAD(P)+
Cofactors: NADH (protects enzyme almost completely against proteolysis with Glu-C protease and trypsin)
Inhibitors (-): no inhibition with iodoacetate, acetylsialic acid, phenylmethylsulfonyl fluoride, glyoxal, iodoacetamide, dimethylaminoisopropyl ethylene dicarbodiimide, acetylimidazol, diethyl pyrocarbonate; pyridoxal 5'-phosphate (slightly); Tetranitromethane (other Tyr-selective reagents, Tyr residues are labeled with nitro-group by inhibitor)
Thermal stability: low stability
Stability: sensitive to proteolysis with Glu-C protease and trypsin, which can be nearly completly hindered by presence of NADH or cortisone

Takada, H.; Otagiri, M.; Imamura, Y. 20beta-Hydroxysteroid dehydrogenase catalyzes ketone-reduction of acetohexamide, an oral antidiabetic drug, in liver microsomes of adult male rats (1998), J. Pharmacol. Exp. Ther., 287, 504-507.
Organisms: Rattus norvegicus
Protein: Fischer-344, especially male rats
Reaction and mechanism: androstan-3alpha,17beta-diol + NAD+ = 17beta-hydroxyandrostan-3-one + NADH + H+ (exhibits in male rat liver microsomes also a carbonyl reductase-like activity with acetohexamide as substrate)
Natural substrates and products: 17alpha-hydroxyprogesterone + NADPH + H+ -> 17alpha,20beta-dihydroxy-4-pregnene-3-one + NADP+; progesterone + NADPH -> 20beta-hydroxy-pregn-4-ene-3-one + NADP+
Substrates and products: 17alpha-hydroxyprogesterone + NADPH + H+ -> 17alpha,20beta-dihydroxy-pregn-4-ene-3-one + NADP+; 4-acetyl-N-(cyclohexylcarbamoyl)benzenesulfonamide + NADPH -> hydroxyhexamide + NADP+ (male-specific and androgen-dependent activity, competitive to progesterone, cortisone, cortisol and 17alpha-hydroxyprogestrone consumption); cortisone + NAD(P)H -> 17alpha,20beta,21-trihydroxy-pregn-4-ene-3,11-dione + NAD(P)+; progesterone + NAD(P)H -> 20beta-hydroxy-pregn-4-ene-3-one + NAD(P)+
Cofactors: NADPH
Localisation: microsome
Source tissue: liver

Takada, H.; Uchida, A.; Kamizono, R.; Otagiri, M.; Imamura, Y. Further studies on 20beta-hydroxysteroid dehydrogenase with carbonyl reductase-like activity present in liver microsomes of male rats (2000), Life Sci., 67, 2075-2082.
Organisms: Rattus norvegicus
Protein: Sprague-Dawley, especially male rats
Reaction and mechanism: androstan-3alpha,17beta-diol + NAD+ = 17beta-hydroxyandrostan-3-one + NADH + H+ (exhibits in male rat liver microsomes also a carbonyl reductase-like activity with acetohexamide as substrate)
Natural substrates and products: 17alpha-hydroxyprogesterone + NADPH + H+ <=> 17alpha,20beta-dihydroxy-4-pregnene-3-one + NADP+ (20beta-hydroxysteroid dehydrogenase activity is reduced in diabetic rats); progesterone + NADPH <=> 20beta-hydroxy-pregn-4-ene-3-one + NADP+ (20beta-hydroxysteroid dehydrogenase activity is reduced in diabetic rats)
Substrates and products: 17alpha-hydroxyprogesterone + NADPH + H+ <=> 17alpha,20beta-dihydroxy-pregn-4-ene-3-one + NADP+; 4-acetyl-N-(cyclohexylcarbamoyl)benzenesulfonamide + NADPH -> hydroxyhexamide + NADP+ (male-specific and androgen-dependent activity, competitive to progesterone, cortisone, cortisol and 17alpha-hydroxyprogestrone consumption); progesterone + NAD(P)H <=> 20beta-hydroxy-pregn-4-ene-3-one + NAD(P)+
Cofactors: NADP+; NADPH (preferentially)
Localisation: microsome
Source tissue: liver

Ohno, S.; Nakajin, S.; Shinoda, M. Ontogeny of testicular steroid dehydrogenase enzymes in pig (3alpha/beta-, 20alpha- and 20beta-): evidence for two forms of 3alpha/beta-hydroxysteroid dehydrogenase (1992), J. Steroid Biochem. Mol. Biol., 42, 17-21.
Organisms: Sus scrofa
Protein: primary bifunctional enzyme, 3alpha/beta-hydroxysteroid and 20beta-hydroxysteroid dehydrogenase, is replaced during maturation by a secondary 3alpha/beta-hydroxysteroid dehydrogenase without 20beta-hydroxysteroid dehydrogenase activity
Natural substrates and products: 17alpha-hydroxyprogesterone + NADPH + H+ -> 17alpha,20beta-dihydroxy-4-pregnene-3-one + NADP+
Substrates and products: 17alpha-hydroxyprogesterone + NADPH + H+ -> 17alpha,20beta-dihydroxy-pregn-4-ene-3-one + NADP+; 5alpha-androstan-17beta-ol-3-one + NAD(P)H + H+ -> 5alpha-androstan-3alpha,17beta-diol + NAD(P)+ (i.e. 5alpha-dihydrotestosterone)
Cofactors: NADH; NADPH
Source tissue: testis

Adachi, S.; Nagahama, Y. Involvement of pH in the enhancement of 20beta-hydroxysteroid dehydrogenase activity in isolated granulosa cell layers from ovarian follicles of salmonid fishes (1990), Biomed. Res., 11, 327-335.
Organisms: Oncorhynchus masou rhodurus, Oncorhynchus mykiss
Protein: amago salmon [Oncorhynchus masou rhodurus]; rainbow trout [Oncorhynchus mykiss]
Natural substrates and products: 17alpha-hydroxyprogesterone + NADPH + H+ -> 17alpha,20beta-dihydroxy-4-pregnene-3-one + NADP+ (product: maturation-inducing hormone of oocytes) [Oncorhynchus mykiss, Oncorhynchus masou rhodurus]
Substrates and products: 17alpha-hydroxyprogesterone + NADPH + H+ -> 17alpha,20beta-dihydroxy-pregn-4-ene-3-one + NADP+ [Oncorhynchus mykiss, Oncorhynchus masou rhodurus]
Activators (+): dibutyryl cAMP (only at pH above 7.5 with sufficient Na+ concentration) [Oncorhynchus mykiss, Oncorhynchus masou rhodurus]; forskolin (only at pH above 7.5 with sufficient Na+ concentration) [Oncorhynchus mykiss, Oncorhynchus masou rhodurus]; salmon gonadotropin (only at pH above 7.5 with sufficient Na+ concentration) [Oncorhynchus mykiss, Oncorhynchus masou rhodurus]
Inhibitors (-): amiloride (Na+/H+-exchanger inhibitor) [Oncorhynchus masou rhodurus, Oncorhynchus mykiss]; cycloheximide [Oncorhynchus masou rhodurus, Oncorhynchus mykiss]
Source tissue: granulosa cell [Oncorhynchus mykiss, Oncorhynchus masou rhodurus]; ovarian follicle (ovarian) [Oncorhynchus mykiss, Oncorhynchus masou rhodurus]; ovary [Oncorhynchus mykiss, Oncorhynchus masou rhodurus]

Tanaka, M.; Ohno, S.; Adachi, S.; Nakajin, S.; Shinoda, M.; Nagahama, Y. Pig testicular 20beta-hydroxysteroid dehydrogenase exhibits carbonyl reductase-like structure and activity (1992), J. Biol. Chem., 267, 13451-13455.
Organisms: Sus scrofa
Reaction and mechanism: androstan-3alpha,17beta-diol + NAD+ = 17beta-hydroxyandrostan-3-one + NADH + H+ (exhibits carbonyl reductase-like activity, 85% amino acid sequence homology with human carbonyl reductase)
Substrates and products: 17alpha-hydroxyprogesterone + NADPH + H+ -> 17alpha,20beta-dihydroxy-pregn-4-ene-3-one + NADP+; 4-nitrobenzaldehyde + NADPH -> ?; 5alpha-androstan-17beta-ol-3-one + NAD(P)H + H+ -> 5alpha-androstan-3alpha,17beta-diol + NAD(P)+ (i.e. 5alpha-dihydrotestosterone); 5beta-androstan-17beta-ol-3-one + NAD(P)H -> ? (i.e. 5beta-dihydrotestosterone); 9,10-phenanthrenequinone + NADPH -> ?; camphorquinone + NADPH + H+ -> camphorquinol + NADP+; cyclohexanone + NADPH -> cyclohexanol + NADP+; hydrindantin + NADPH -> ?; methylglyoxal + NADPH -> ?; enzyme cannot catalyze the reduction of 11-hydroxy- or 11-oxo-C21-steroids, i.e. cortisol, corticosterone, cortisone; phenylglyoxal + NADPH -> ?; progesterone + NAD(P)H -> 20beta-hydroxy-pregn-4-ene-3-one + NAD(P)+
Specific activity: 0.038 µmol/min/mg (NADPH, phenylglyoxal); 0.039 µmol/min/mg (NADPH, 5alpha-dihydrotestosterone); 0.039 µmol/min/mg (NADPH, 5beta-dihydrotestosterone); 0.042 µmol/min/mg (NADPH, cyclohexanone); 0.043 µmol/min/mg (NADPH, 4-nitrobenzaldehyde); 0.045 µmol/min/mg (NADPH, camphorquinone); 0.123 µmol/min/mg (NADPH, methylglyoxal); 0.157 µmol/min/mg (NADPH, phenanthrenequinone); 0.167 µmol/min/mg (NADPH, hydrindantin)
Source tissue: testis
Cloning: 85% amino acid sequence homology with human carbonyl reductase

Guan, G.; Todo, T.; Tanaka, M.; Young, G.; Nagahama, Y. Isoleucine-15 of rainbow trout carbonyl reductase-like 20beta-hydroxysteroid dehydrogenase is critical for coenzyme (NADPH) binding (2000), Proc. Natl. Acad. Sci. USA, 97, 3079-3083.
Organisms: Oncorhynchus mykiss
Protein: 2 types of enzyme activity: carbonyl reductase + 20beta-hydroxysteroid dehydrogenase (type A) or only 20beta-hydroxysteroid dehydrogenase activity (type B)
Reaction and mechanism: androstan-3alpha,17beta-diol + NAD+ = 17beta-hydroxyandrostan-3-one + NADH + H+ (exhibits carbonyl reductase-like activity)
Natural substrates and products: 17alpha-hydroxyprogesterone + NADPH + H+ -> 17alpha,20beta-dihydroxy-4-pregnene-3-one + NADP+ (product: maturation-inducing hormone of oocytes)
Substrates and products: 17alpha-hydroxyprogesterone + NADPH + H+ -> 17alpha,20beta-dihydroxy-pregn-4-ene-3-one + NADP+ (enzyme wild type A and B, mutants of enzyme type A and B)
Specific activity: 0.27 µmol/min/mg (enzyme type B mutant Q27K, 17alpha-hydroxyprogesterone); 1.57 µmol/min/mg (enzyme type A, 17alpha-hydroxyprogesterone); 1.64 µmol/min/mg (enzyme type B mutant T15I, 17alpha-hydroxyprogesterone)
Source tissue: ovarian follicle (ovarian); ovary
Variants: I15T (in 20beta-HSD type A, cofactor binding is abolished); Q27K (in 20beta-HSD type B, cofactor binding is reduced); T15I (in 20beta-HSD type B, enzyme activity is restored)
Cloning: expression in Escherichia coli
Purification: recombinant from Escherichia coli

Vizziano, D.; Fostier, A.; Le Gac, F.; Loir, M. 20beta-Hydroxysteroid dehydrogenase activity in nonflagellated germ cells of rainbow trout testis (1996), Biol. Reprod., 54, 1-7.
Organisms: Oncorhynchus mykiss
Substrates and products: 17-hydroxyprogesterone + NADPH -> 17,20-beta-dihydroxy-4-pregnene-3-one; 17alpha-hydroxyprogesterone + NADPH + H+ -> 17alpha,20beta-dihydroxy-pregn-4-ene-3-one + NADP+ (17alpha-hydroxyprogesterone reduction in non-flagellated germ cells and in spermatozoa)
Source tissue: testis (non-flagellated germ cells and sperm cells)

Ghosh, D.; Erman, M.; Wawrzak, Z.; Duax, W.L.; Pangborn, W. Mechanism of inhibition of 3alpha, 20beta-hydroxysteroid dehydrogenase by a licorice-derived steroidal inhibitor (1994), Curr. Biol., 2, 973-980.
Organisms: Streptomyces exfoliatus
Natural substrates and products: 3alpha,20beta-hydroxysteroid androstanes or pregnane derivatives + NAD(P)H <=> ? (enzyme belongs to the group of short-chain dehydrogenases)
Cofactors: NAD+; NADH
Inhibitors (-): carbenoxolone; glycyrrhizic acid
Subunits: tetrameric, monomers with beta-alpha-beta-motif
Crystal structure: crystallized with bound inhibitor carbenoxolone, asymmetric tetramer, Tyr152, Lys156 and Ser139 are conserved as the catalytic triade

Ghosh, D.; Wawrzak, Z.; Weeks, C.M.; Duax, W.L.; Erman, M. The refined three-dimensional structure of 3alpha,20beta-hydroxysteroid dehydrogenase and possible roles of the residues conserved in short-chain dehydrogenases (1994), Structure, 2, 629-640.
Organisms: Streptomyces exfoliatus
Reaction and mechanism: androstan-3alpha,17beta-diol + NAD+ = 17beta-hydroxyandrostan-3-one + NADH + H+ (deduced reaction mechanism from crystal structure model)
Natural substrates and products: 3alpha,20beta-hydroxysteroid androstanes or pregnane derivatives + NAD(P)H <=> ? (enzyme belongs to the group of short-chain dehydrogenases)
Cofactors: NAD+
Subunits: tetramer (4 * 28000, about, crystal structure and sequence analysis)
Molecular weight: 28000 Da (4 * 28000, about, crystal structure and sequence analysis)
Crystal structure: refined model, also with bound cortisone molecule

Kazeto, Y.; Adachi, S.; Yamauchi, K. 20beta-hydroxysteroid dehydrogenase of the japanes eel ovary: its cellular localization and changes in the enzymatic acitvity during sexual maturation (2001), Gen. Comp. Endocrinol., 122, 109-115.
Organisms: Anguilla japonica
Protein: japanese eel
Natural substrates and products: 17alpha-hydroxyprogesterone + NADPH + H+ -> 17alpha,20beta-dihydroxy-4-pregnene-3-one + NADP+ (product: maturation-inducing hormone of oocytes)
Substrates and products: 17alpha-hydroxyprogesterone + NADPH + H+ -> 17alpha,20beta-dihydroxy-pregn-4-ene-3-one + NADP+
Activators (+): salmon gonadotropin (stimulates the membrane bound part of the enzyme)
Specific activity: specific activity about 3.8 pmol/min/mg in ovulated oocyte microsomes and 6.9 pmol/min/mg in ovulated oocyte mitochondria, 11.2 pmol/min/mg in ovarian tissue mitochondria after ovulation
Localisation: microsome; mitochondrial membrane
Source tissue: ovary
Stability: presence of octyl glucoside, 40.5% of enzyme activity from sonicated mitochondria retained, 20% glycerol; several detergents tested for solubilization
Organic solvents: deoxycholate (40.1% of enzyme activity from sonicated mitochondria retained, 20% glycerol)

Senthilkumaran, B.; Sudhakumari, C.C.; Chang, X.T.; Kobayashi, T.; Oba, Y.; Guan, G.; Yoshiura, Y.; Yoshikuni, M.; Nagahama, Y. Ovarian carbonyl reductase-like 20beta-hydroxysteroid dehydrogenase shows distinct surge in messenger RNA expression during natural and gonadotropin-induced meiotic maturation in Nile tilapia (2002), Biol. Reprod., 67, 1080-1086.
Organisms: Oreochromis niloticus
Protein: Q8UVJ2
Natural substrates and products: the enzyme plays an important role in the meiotic maturation of tilapia gametes
Substrates and products: 17alpha-hydroxyprogesterone + NADPH + H+ -> 17alpha,20beta-dihydroxy-4-pregnene-3-one + NADP+ (4.3% of the activity with p-nitrobenzaldehyde); 5alpha-dihydrotestosterone + NADPH + H+ -> 5alpha-androstan-3alpha,17beta-diol + NADP+ (14.4% of the activity with p-nitrobenzaldehyde); 5beta-dihydrotestosterone + NADPH -> 5beta-androstan-3alpha,17beta-diol + NADP+ (9.2% of the activity with p-nitrobenzaldehyde); menadione + NADPH -> ? (75% of the activity with p-nitrobenzaldehyde); p-nitrobenzaldehyde + NADPH -> p-nitrobenzyl alcohol + NADP+; progesterone + NADPH -> 20beta-hydroxy-pregn-4-ene-3-one + NADP+ (2.5% of the activity with p-nitrobenzaldehyde)
Source tissue: gill; ovary (expression in ovarian follicles is low from day 0 to day 8 after spawning and is not detectable on day 11. Distinct expression is evident at day 14, the day of spawning); testis (expressed continually in matire testes but not in immature testes of 30-day-old fish)
Cloning: expression in Escherichia coli
Names used: 20beta-HSD; carbonyl reductase-like 20beta-hydroxysteroid dehydrogenase

Wang, Y.; Ge, W. Cloning of zebrafish ovarian carbonyl reductase-like 20 beta-hydroxysteroid dehydrogenase and characterization of its spatial and temporal expression (2002), Gen. Comp. Endocrinol., 127, 209-216.
Organisms: Danio rerio
Natural substrates and products: constitutive enzyme
Substrates and products: 17alpha-hydroxyprogesterone + NADPH + H+ -> 17alpha,20beta-dihydroxy-4-pregnene-3-one + NADP+ (4.3% of the activity with p-nitrobenzaldehyde)
Source tissue: gill; kidney; ovarian follicle (expression appears to be constitutive. No significant difference is noticed in the level of expression among follicles of different stages. Treatment of cultured ovarian follicle cells with gonadotropin and activin has little effect on the expression of the enzyme); ovary (expressed in follicle cells); testis
Names used: carbonyl reductase-like 20beta-HSD; CR/20beta-HSD

Yang, J.K.; Park, M.S.; Waldo, G.S.; Suh, S.W. Directed evolution approach to a structural genomics project: Rv2002 from Mycobacterium tuberculosis (2003), Proc. Natl. Acad. Sci. USA, 100, 455-460.
Organisms: Mycobacterium tuberculosis, Mycobacterium tuberculosis H37Rv
Protein: fabG3 (P9WGT1) (Rv2002) [Mycobacterium tuberculosis, Mycobacterium tuberculosis H37Rv]
Substrates and products: 17beta-estradiol + NAD+ -> estrone + NADH + H+ (4% of the activity with androsterone) [Mycobacterium tuberculosis, Mycobacterium tuberculosis H37Rv]; 20alpha-hydroxyprogesterone + NAD+ -> ? + NADH (2% of the activity with androsterone) [Mycobacterium tuberculosis, Mycobacterium tuberculosis H37Rv]; 20beta-hydroxyprogesterone + NAD+ -> ? + NADH (69% of the activity with androsterone) [Mycobacterium tuberculosis, Mycobacterium tuberculosis H37Rv]; androsterone + NAD+ -> ? + NADH [Mycobacterium tuberculosis, Mycobacterium tuberculosis H37Rv]; epiandrosterone + NAD+ -> ? + NADH (3% of the activity with androsterone) [Mycobacterium tuberculosis, Mycobacterium tuberculosis H37Rv]; progesterone + NADH -> 20beta-hydroxy-pregn-4-ene-3-one + NAD+ (22% of the activity with androsterone) [Mycobacterium tuberculosis]
Cofactors: NADH (preference of NADH over NADPH) [Mycobacterium tuberculosis]
KM: 0.0033 mM for progesterone (pH 6.0, 30°C, reaction with NADH, mutant enzyme I6T/V47M/T69K) [Mycobacterium tuberculosis]; 0.017 mM for 20beta-hydroxyprogesterone (pH 6.0, 30°C, reaction with NAD+, mutant enzyme I6T/V47M/T69K) [Mycobacterium tuberculosis]; 0.024 mM for androsterone (pH 6.0, 30°C, reaction with NAD+, mutant enzyme I6T/V47M/T69K) [Mycobacterium tuberculosis]
kcat: 72 s-1 for progesterone (pH 6.0, 30°C, reaction with NADH) [Mycobacterium tuberculosis]; 258 s-1 for 20beta-hydroxyprogesterone (pH 6.0, 30°C, reaction with NAD+) [Mycobacterium tuberculosis]; 456 s-1 for androsterone (pH 6.0, 30°C, reaction with NAD+) [Mycobacterium tuberculosis]
Variants: I6T/V47M/T69K (mutant enzyme with a maximal improvement in solubility, high catalytic activity as a NADP-dependent 3alpha,20beta-hydroxysteroid dehydrogenase) [Mycobacterium tuberculosis]; I6T/V47M/T69K/E142A (pH optimum for reduction of progesterone shifts slightly from pH 6.0 to pH 6.5 compared to for mutant enzyme I6T/V47M/T69K, the oxidation of androsterone shows a dual pH optimum, one at pH 6.0-6.5 and the other at pH 10) [Mycobacterium tuberculosis]; I6T/V47M/T69K/S140A (both oxidation of androsterone and reduction of progesterone are completely lost) [Mycobacterium tuberculosis]; I6T/V47M/T69K/Y153F (both oxidation of androsterone and reduction of progesterone are completely lost) [Mycobacterium tuberculosis]
pH optimum: 6-6.5 (oxidation of androsterone shows a dual pH-optimum, one at pH 6.0-6.5 and the other at pH 10, mutant enzyme I6T/V47M/T69K/E142A) [Mycobacterium tuberculosis]; 6 (progesterone + NADH, mutant enzyme I6T/V47M/T69K) [Mycobacterium tuberculosis]; 6.5 (progesterone + NADH, mutant enzyme I6T/V47M/T69K/E142A) [Mycobacterium tuberculosis]; 10 (oxidation of androsterone shows a dual pH-optimum, one at pH 6.0-6.5 and the other at pH 10, mutant enzyme I6T/V47M/T69K/E142A) [Mycobacterium tuberculosis]
Crystal structure: crystal structure of the mutant enzyme I6T/V47M/T69K in binary complex with NAD+ at 1.8 A resolution and as a ternary complex with androsterone and NADH at 2.4 A [Mycobacterium tuberculosis]
Cloning: selenomethionine-substituted mutant enzyme I6T/V47M/T69K, expression in inclusion bodies in Escherichia coli B834(DE3) [Mycobacterium tuberculosis]